Pathway: tricarboxylic acid cycle
Organism: Acidovorax ebreus (strain TPSY) (Diaphorobacter sp. (strain TPSY))

Class: Carbohydrate metabolism

Sub-pathway: succinate from succinyl-CoA (ligase route)
Step 1 of 1: Succinate--CoA ligase [ADP-forming] subunit beta, gene sucC (Dtpsy_3392), UniProt B9MHW0, EC 6.2.1.5
  succinyl-CoA + ADP + phosphate => succinate + ATP + CoA [RHEA:17661]
  succinyl-CoA + GDP + phosphate => GTP + succinate + CoA [RHEA:22120]
  Cofactors: Mg(2+)
  Function: Succinyl-CoA synthetase functions in the citric acid cycle (TCA), coupling the hydrolysis of succinyl-CoA to the synthesis of either ATP or GTP and thus represents the only step of substrate-level phosphorylation in the TCA. The beta subunit provides nucleotide specificity of the enzyme and binds the substrate succinate, while the binding sites for coenzyme A and phosphate are found in the alpha subunit.
  Evidence for the pathway: by sequence model
